# aspartate---phenylpyruvate transaminase
EC 2.6.1.70
Class: Transferases > Transferring nitrogenous groups > Transaminases
Systematic name: L-aspartate:phenylpyruvate aminotransferase
Also called: aspartate-phenylpyruvate aminotransferase

Reaction:
- L-aspartate + phenylpyruvate = oxaloacetate + L-phenylalanine

Reactions in KEGG:
- L-Aspartate + Phenylpyruvate <=> Oxaloacetate + L-Phenylalanine (R00695)

Substrates:
- L-aspartate; phenylpyruvate

Products:
- oxaloacetate; L-phenylalanine

Comment:
- The enzyme from Pseudomonas putida also acts on 4-hydroxy-phenylpyruvate and, more slowly, on L-glutamate and L-histidine.

History:
- EC 2.6.1.70 created 1989

References:
- Holger Z and Kula M-R. Isolation and characterization of a highly inducible L-aspartate-phenylpyruvate transaminase from Pseudomonas putida. J Biotechnol 3:19-31 (1985)
